Paromomycin biosynthesis: steps and enzymes across species

Class: Antibiotic biosynthesis. Curated in 1 organisms.

Members:
- 2-deoxy-scyllo-inosose synthase (EC 4.2.3.124), 1 protein: D-glucose 6-phosphate = 2-deoxy-L-scyllo-inosose + phosphate
- 2-deoxy-scyllo-inosamine dehydrogenase (EC 1.1.1.329), 1 protein: 2-deoxy-scyllo-inosamine + NADP(+) = 3-amino-2,3-dideoxy-scyllo-inosose + NADPH + H(+); 2-deoxy-scyllo-inosamine + NAD(+) = 3-amino-2,3-dideoxy-scyllo-inosose + NADH + H(+)
- L-glutamine:2-deoxy-scyllo-inosose aminotransferase (EC 2.6.1.100, 2.6.1.101), 1 protein: 2-deoxy-L-scyllo-inosose + L-glutamine = 2-deoxy-scyllo-inosamine + 2-oxoglutaramate; 3-amino-2,3-dideoxy-scyllo-inosose + L-glutamine = 2-deoxystreptamine + 2-oxoglutaramate
